Protein kinase superfamily, CAMK Ser/Thr protein kinase
Organism: Homo sapiens
Source: UniProt family, family

Members (73):
- BRSK1, BRSK2, CAMK1, CAMK1D, CAMK1G, CAMK2A, CAMK2B, CAMK2D, CAMK2G, CAMK4, CAMKV, CHEK1, CHEK2, DAPK1, DAPK2, DAPK3, DCLK1, DCLK2, DCLK3, HUNK, KALRN, MAPKAPK2, MAPKAPK3, MAPKAPK5, MARK1, MARK2, MARK3, MARK4, MELK, MKNK1, MKNK2, MYLK, MYLK2, MYLK3, MYLK4, NIM1K, NUAK1, NUAK2, OBSCN, PASK, PHKG1, PHKG2, PIM1, PIM2, PIM3, PNCK, PRKAA1, PRKAA2, PRKD1, PRKD2
- PRKD3, PSKH1, PSKH2, SIK1, SIK2, SIK3, SNRK, SPEG, STK11, STK17A, STK17B, STK33, STK40, TRIB1, TRIB2, TRIB3, TRIO, TSSK1B, TSSK2, TSSK3, TSSK4, TSSK6, TTN